XB-ART-56925: A direct role for SNX9 in the biogenesis of filopodia
GO-CAM causal activity model. Organism: Xenopus laevis.

Activities:
1. activity of snx9.L [fusion protein localization: PMID 32328641]
   occurs in: filopodium tip (part of axial mesoderm) [PMID 32328641]

Gene products: snx9.L